Geranylgeranyl diphosphate biosynthesis: steps and enzymes across species

Class: Isoprenoid biosynthesis. Curated in 34 organisms.

Sub-pathway: geranylgeranyl diphosphate from farnesyl diphosphate and isopentenyl diphosphate
Step 1 of 1:
- Geranylgeranyl pyrophosphate synthase (EC 2.5.1.-, 2.5.1.1, 2.5.1.29, 2.5.1.10), 11 proteins: isopentenyl diphosphate + dimethylallyl diphosphate = (2E)-geranyl diphosphate + diphosphate; isopentenyl diphosphate + (2E)-geranyl diphosphate = (2E,6E)-farnesyl diphosphate + diphosphate; isopentenyl diphosphate + (2E,6E)-farnesyl diphosphate = (2E,6E,10E)-geranylgeranyl diphosphate + diphosphate
- Geranylgeranyl diphosphate synthase (EC 2.5.1.29), 9 proteins: isopentenyl diphosphate + (2E,6E)-farnesyl diphosphate = (2E,6E,10E)-geranylgeranyl diphosphate + diphosphate
- Trans-prenyltransferase (EC 2.5.1.-, 2.5.1.1, 2.5.1.29, 2.5.1.10), 5 proteins: isopentenyl diphosphate + dimethylallyl diphosphate = (2E)-geranyl diphosphate + diphosphate; isopentenyl diphosphate + (2E)-geranyl diphosphate = (2E,6E)-farnesyl diphosphate + diphosphate; isopentenyl diphosphate + (2E,6E)-farnesyl diphosphate = (2E,6E,10E)-geranylgeranyl diphosphate + diphosphate; isopentenyl diphosphate + (2E,6E,10E)-geranylgeranyl diphosphate = (2E,6E,10E,14E)-geranylfarnesyl diphosphate + diphosphate
- Geranylgeranyl pyrophosphate synthase, chloroplastic (EC 2.5.1.-, 2.5.1.1, 2.5.1.29, 2.5.1.10), 3 proteins: isopentenyl diphosphate + dimethylallyl diphosphate = (2E)-geranyl diphosphate + diphosphate; isopentenyl diphosphate + (2E)-geranyl diphosphate = (2E,6E)-farnesyl diphosphate + diphosphate; isopentenyl diphosphate + (2E,6E)-farnesyl diphosphate = (2E,6E,10E)-geranylgeranyl diphosphate + diphosphate
- Geranylgeranyl pyrophosphate synthase (EC 2.5.1.29, 2.5.1.1, 2.5.1.10), 1 protein: isopentenyl diphosphate + dimethylallyl diphosphate = (2E)-geranyl diphosphate + diphosphate; isopentenyl diphosphate + (2E)-geranyl diphosphate = (2E,6E)-farnesyl diphosphate + diphosphate; isopentenyl diphosphate + (2E,6E)-farnesyl diphosphate = (2E,6E,10E)-geranylgeranyl diphosphate + diphosphate
- Geranylgeranyl pyrophosphate synthase 7, chloroplastic (EC 2.5.1.-, 2.5.1.1, 2.5.1.29, 2.5.1.10), 1 protein: isopentenyl diphosphate + dimethylallyl diphosphate = (2E)-geranyl diphosphate + diphosphate; isopentenyl diphosphate + (2E)-geranyl diphosphate = (2E,6E)-farnesyl diphosphate + diphosphate; isopentenyl diphosphate + (2E,6E)-farnesyl diphosphate = (2E,6E,10E)-geranylgeranyl diphosphate + diphosphate
- Putative geranylgeranyl pyrophosphate synthase 8, chloroplastic (EC 2.5.1.-, 2.5.1.1, 2.5.1.29, 2.5.1.10), 1 protein: isopentenyl diphosphate + dimethylallyl diphosphate = (2E)-geranyl diphosphate + diphosphate; isopentenyl diphosphate + (2E)-geranyl diphosphate = (2E,6E)-farnesyl diphosphate + diphosphate; isopentenyl diphosphate + (2E,6E)-farnesyl diphosphate = (2E,6E,10E)-geranylgeranyl diphosphate + diphosphate
- Geranylgeranyl pyrophosphate synthase 10, mitochondrial (EC 2.5.1.-, 2.5.1.1, 2.5.1.29, 2.5.1.10), 1 protein: isopentenyl diphosphate + dimethylallyl diphosphate = (2E)-geranyl diphosphate + diphosphate; isopentenyl diphosphate + (2E)-geranyl diphosphate = (2E,6E)-farnesyl diphosphate + diphosphate; isopentenyl diphosphate + (2E,6E)-farnesyl diphosphate = (2E,6E,10E)-geranylgeranyl diphosphate + diphosphate
- Geranylgeranyl pyrophosphate synthase 11, chloroplastic (EC 2.5.1.-, 2.5.1.1, 2.5.1.29, 2.5.1.10), 1 protein: isopentenyl diphosphate + dimethylallyl diphosphate = (2E)-geranyl diphosphate + diphosphate; isopentenyl diphosphate + (2E)-geranyl diphosphate = (2E,6E)-farnesyl diphosphate + diphosphate; isopentenyl diphosphate + (2E,6E)-farnesyl diphosphate = (2E,6E,10E)-geranylgeranyl diphosphate + diphosphate
- Geranylgeranyl pyrophosphate synthase 12, chloroplastic (EC 2.5.1.-, 2.5.1.1, 2.5.1.29, 2.5.1.10), 1 protein: isopentenyl diphosphate + dimethylallyl diphosphate = (2E)-geranyl diphosphate + diphosphate; isopentenyl diphosphate + (2E)-geranyl diphosphate = (2E,6E)-farnesyl diphosphate + diphosphate; isopentenyl diphosphate + (2E,6E)-farnesyl diphosphate = (2E,6E,10E)-geranylgeranyl diphosphate + diphosphate
- Geranylgeranyl pyrophosphate synthase 3, chloroplastic (EC 2.5.1.-, 2.5.1.1, 2.5.1.29, 2.5.1.10), 1 protein: isopentenyl diphosphate + dimethylallyl diphosphate = (2E)-geranyl diphosphate + diphosphate; isopentenyl diphosphate + (2E)-geranyl diphosphate = (2E,6E)-farnesyl diphosphate + diphosphate; isopentenyl diphosphate + (2E,6E)-farnesyl diphosphate = (2E,6E,10E)-geranylgeranyl diphosphate + diphosphate
- Geranylgeranyl pyrophosphate synthase 4 (EC 2.5.1.-, 2.5.1.10, 2.5.1.1, 2.5.1.29), 1 protein: isopentenyl diphosphate + dimethylallyl diphosphate = (2E)-geranyl diphosphate + diphosphate; isopentenyl diphosphate + (2E)-geranyl diphosphate = (2E,6E)-farnesyl diphosphate + diphosphate; isopentenyl diphosphate + (2E,6E)-farnesyl diphosphate = (2E,6E,10E)-geranylgeranyl diphosphate + diphosphate
- Geranylgeranyl pyrophosphate synthase 6, mitochondrial (EC 2.5.1.-, 2.5.1.1, 2.5.1.29, 2.5.1.10), 1 protein: isopentenyl diphosphate + dimethylallyl diphosphate = (2E)-geranyl diphosphate + diphosphate; isopentenyl diphosphate + (2E)-geranyl diphosphate = (2E,6E)-farnesyl diphosphate + diphosphate; isopentenyl diphosphate + (2E,6E)-farnesyl diphosphate = (2E,6E,10E)-geranylgeranyl diphosphate + diphosphate
- Heterodimeric geranylgeranyl pyrophosphate synthase large subunit 1, chloroplastic (EC 2.5.1.-, 2.5.1.1, 2.5.1.29, 2.5.1.10), 1 protein: isopentenyl diphosphate + dimethylallyl diphosphate = (2E)-geranyl diphosphate + diphosphate; isopentenyl diphosphate + (2E)-geranyl diphosphate = (2E,6E)-farnesyl diphosphate + diphosphate; isopentenyl diphosphate + (2E,6E)-farnesyl diphosphate = (2E,6E,10E)-geranylgeranyl diphosphate + diphosphate
- Heterodimeric geranylgeranyl pyrophosphate synthase large subunit 2 (EC 2.5.1.-, 2.5.1.1, 2.5.1.29, 2.5.1.10), 1 protein: isopentenyl diphosphate + dimethylallyl diphosphate = (2E)-geranyl diphosphate + diphosphate; isopentenyl diphosphate + (2E)-geranyl diphosphate = (2E,6E)-farnesyl diphosphate + diphosphate; isopentenyl diphosphate + (2E,6E)-farnesyl diphosphate = (2E,6E,10E)-geranylgeranyl diphosphate + diphosphate
- Geranylgeranyl pyrophosphate synthase 9, chloroplastic (EC 2.5.1.-, 2.5.1.1, 2.5.1.29, 2.5.1.10), 1 protein: isopentenyl diphosphate + dimethylallyl diphosphate = (2E)-geranyl diphosphate + diphosphate; isopentenyl diphosphate + (2E)-geranyl diphosphate = (2E,6E)-farnesyl diphosphate + diphosphate; isopentenyl diphosphate + (2E,6E)-farnesyl diphosphate = (2E,6E,10E)-geranylgeranyl diphosphate + diphosphate
- Nonaprenyl diphosphate synthase (EC 2.5.1.85, 2.5.1.10, 2.5.1.29), 1 protein: isopentenyl diphosphate + (2E)-geranyl diphosphate = (2E,6E)-farnesyl diphosphate + diphosphate; isopentenyl diphosphate + (2E,6E)-farnesyl diphosphate = (2E,6E,10E)-geranylgeranyl diphosphate + diphosphate; 5 isopentenyl diphosphate + (2E,6E,10E)-geranylgeranyl diphosphate = all-trans-nonaprenyl diphosphate + 5 diphosphate
- Geranylgeranyl pyrophosphate synthase, chloroplastic/chromoplastic (EC 2.5.1.-, 2.5.1.1, 2.5.1.29, 2.5.1.10), 1 protein: isopentenyl diphosphate + dimethylallyl diphosphate = (2E)-geranyl diphosphate + diphosphate; isopentenyl diphosphate + (2E)-geranyl diphosphate = (2E,6E)-farnesyl diphosphate + diphosphate; isopentenyl diphosphate + (2E,6E)-farnesyl diphosphate = (2E,6E,10E)-geranylgeranyl diphosphate + diphosphate
- Geranylgeranyl pyrophosphate synthase BTS1 (EC 2.5.1.-, 2.5.1.1, 2.5.1.29, 2.5.1.10), 1 protein: isopentenyl diphosphate + dimethylallyl diphosphate = (2E)-geranyl diphosphate + diphosphate; isopentenyl diphosphate + (2E)-geranyl diphosphate = (2E,6E)-farnesyl diphosphate + diphosphate; isopentenyl diphosphate + (2E,6E)-farnesyl diphosphate = (2E,6E,10E)-geranylgeranyl diphosphate + diphosphate
- Geranylgeranyl pyrophosphate synthase A (EC 2.5.1.29, 2.5.1.10), 1 protein: isopentenyl diphosphate + (2E)-geranyl diphosphate = (2E,6E)-farnesyl diphosphate + diphosphate; isopentenyl diphosphate + (2E,6E)-farnesyl diphosphate = (2E,6E,10E)-geranylgeranyl diphosphate + diphosphate
- Geranylgeranyl pyrophosphate synthase D (EC 2.5.1.1, 2.5.1.29, 2.5.1.10), 1 protein: isopentenyl diphosphate + dimethylallyl diphosphate = (2E)-geranyl diphosphate + diphosphate; isopentenyl diphosphate + (2E)-geranyl diphosphate = (2E,6E)-farnesyl diphosphate + diphosphate; isopentenyl diphosphate + (2E,6E)-farnesyl diphosphate = (2E,6E,10E)-geranylgeranyl diphosphate + diphosphate
- Geranylgeranyl pyrophosphate synthase vniC (EC 2.5.1.-, 2.5.1.1, 2.5.1.29, 2.5.1.10), 1 protein: isopentenyl diphosphate + dimethylallyl diphosphate = (2E)-geranyl diphosphate + diphosphate; isopentenyl diphosphate + (2E)-geranyl diphosphate = (2E,6E)-farnesyl diphosphate + diphosphate; isopentenyl diphosphate + (2E,6E)-farnesyl diphosphate = (2E,6E,10E)-geranylgeranyl diphosphate + diphosphate
